MIBiG BGC0000623: plantaricin W α, plantaricin W β

Organism: Lactobacillus plantarum (NCBI taxon 1590)
Biosynthetic class: ribosomal, RiPP
Locus: AY007251.1
Annotation: completeness unknown, quality questionable.

Compounds
plantaricin W α
plantaricin W β

Genes, in cluster order
AAG02566.1 (67 aa, + strand): plantaricin W beta precursor
AAG02567.1 (59 aa, + strand): plantaricin W alpha precursor. predicted role: biosynthetic, additional; domains mature_ha
AAK27372.1 (706 aa, + strand): ABC transporter. predicted role: transport; domains Peptidase_C39

References: PMID 11238971